rhot1b (ZFIN:ZDB-GENE-061009-52)
GO-CAM causal activity model. Organism: Danio rerio.

Other statements:
- rhot1b (located in mitochondrion) [PMID 26482085]